3,4',5-trihydroxystilbene biosynthesis in Vanilla planifolia (Vanilla)

Class: Phytoalexin biosynthesis

Sub-pathway: 3,4',5-trihydroxystilbene from trans-4-coumarate
Step 1 of 2: 4-coumarate--CoA ligase, gene 4CL, UniProt O24540, EC 6.2.1.12
  (E)-4-coumarate + ATP + CoA => (E)-4-coumaroyl-CoA + AMP + diphosphate [RHEA:19641]
  (E)-4-coumarate + ATP + H(+) => (E)-4-coumaroyl-AMP + diphosphate [RHEA:72419]
  (E)-4-coumaroyl-AMP + CoA => (E)-4-coumaroyl-CoA + AMP + H(+) [RHEA:72423]
  Cofactors: Mg(2+)
  Evidence for the pathway: by similarity
